Pathway figure: Biosynthetic pathway for nicotine production [21]
Paper: Radiocarbon Flux Measurements Reveal Mechanistic Insight into Heat-Stress Induction of Nicotine Biosynthesis in Nicotiana attenuata. Spenser Waller, et al. Int J Mol Sci. 2023 Nov;24(21). PMC10650385, F1
